microRNA: hsa-miR-181a-3p
Species: Homo sapiens
Database: DIANA-TarBase

Experimentally supported targets (39):
- WDR1 (WD repeat domain 1)
- BRAF (B-Raf proto-oncogene, serine/threonine kinase)
- RPL36AL (ribosomal protein L36a like)
- SLC2A3 (solute carrier family 2 member 3)
- ARPC1A (actin related protein 2/3 complex subunit 1A)
- RPS4X (ribosomal protein S4 X-linked)
- PUM3 (pumilio RNA binding family member 3)
- PANX1 (pannexin 1)
- AFAP1 (actin filament associated protein 1)
- MATR3 (matrin 3)
- ABI2 (abl interactor 2)
- LAMA4 (laminin subunit alpha 4)
- FOSL2 (FOS like 2, AP-1 transcription factor subunit)
- ACSL1 (acyl-CoA synthetase long chain family member 1)
- RABGEF1 (RAB guanine nucleotide exchange factor 1)
- RPS18 (ribosomal protein S18)
- TNS3 (tensin 3)
- RALGPS2 (Ral GEF with PH domain and SH3 binding motif 2)
- MAP3K1 (mitogen-activated protein kinase kinase kinase 1)
- NASP (nuclear autoantigenic sperm protein)
- MSH6 (mutS homolog 6)
- NDUFS5 (NADH:ubiquinone oxidoreductase subunit S5)
- KCTD12 (potassium channel tetramerization domain containing 12)
- CLCN6 (Cl-/H+ antiporter 6)
- API5 (apoptosis inhibitor 5)
- H1-0 (H1.0 linker histone)
- JMJD1C (jumonji domain containing 1C)
- OAZ1 (ornithine decarboxylase antizyme 1)
- USP38 (ubiquitin specific peptidase 38)
- CALM1 (calmodulin 1)
- HIPK1 (homeodomain interacting protein kinase 1)
- SART3 (spliceosome associated factor 3, U4/U6 recycling protein)
- BRPF1 (bromodomain and PHD finger containing 1)
- MGA (MAX dimerization protein MGA)
- AKAP13 (A-kinase anchoring protein 13)
- NUCLEOLIN (nucleolin multifunctional protein)
- HOOK3 (hook microtubule tethering protein 3)
- RNASEH2C (ribonuclease H2 subunit C)
- KDELR2 (KDEL endoplasmic reticulum protein retention receptor 2)
